Ortholog: DNA-directed RNA polymerase I subunit RPA12
KEGG ortholog K03000
Symbol: RPA12, POLR1H, ZNRD1

Pathways
* RNA polymerase (map03020)

Functional classification
* KEGG Orthology (KO) > Brite Hierarchies > Protein families: genetic information processing > Transcription machinery
* Transcription machinery > Eukaryotic type > RNA polymerase I system > RNA polymerase I > Pol I specific subunits
* RNA polymerases [br01611.html] > RNA polymerases in prokaryotes and eukaryotes

Genes in model organisms
* Homo sapiens (human): POLR1H
* Mus musculus (house mouse): Polr1h
* Drosophila melanogaster (fruit fly): Polr1H
* Caenorhabditis elegans (nematode): rpoa-12
* Saccharomyces cerevisiae (budding yeast): RPA12
* Arabidopsis thaliana (thale cress): AT3G25940
* Rattus norvegicus (rat): Polr1h
* Danio rerio (zebrafish): polr1h
* Schizosaccharomyces pombe (fission yeast): rpa12
* Oryza sativa japonica (Japanese rice): 4333888

Cross-references
* COG: COG1594

References
* Werner M et al. Structure-function analysis of RNA polymerases I and III. Curr Opin Struct Biol 19:740-5 (2009) doi:10.1016/j.sbi.2009.10.005
* Prescott EM et al. Transcriptional termination by RNA polymerase I requires the small subunit Rpa12p. Proc Natl Acad Sci U S A 101:6068-73 (2004) doi:10.1073/pnas.0401393101
